Pathway figure: This figure shows the mechanistic interplay between NETosis and atherosclerosis development in the pre-NET stage
Paper: Neutrophil Extracellular Traps in Atherosclerosis: Research Progress. Zhonghong Shi, et al. Int J Mol Sci. 2025 Mar;26(5). PMC11900999, F1
Automatic matches of the figure's words to Homo sapiens gene names (unchecked): PADI4, NFKB1, RELA, RELB, REL, NFKB2, DECR1, H1-0, H1-1, H1-2, H1-3, H1-4, H1-5, H1-6, H1-7, H1-8, H1-10, H2AB1, H2AJ, H2AZ2, H2AX, MACROH2A1, MACROH2A2, H2AZ1, H2AC1, H2AC6, H2AC7, H2AC12, H2AC14, H2AC21, H2AC20, H2AC25, H2BC1, H2BC3, H2BC5, H2BC9, H2BC11, H2BC12, H2BC13, H2BC14, H2BC15, H2BC17, H2BC18, H2BC19P, H2BC20P, H2BC21, H2BC26, H2BC12L, H2BW2, H2BW1, H3-4, H3-5, H4C7, GAST, GALNS, PAGR1, SPINK5, VCAM1, IL18, ELK3, EPHB1, SLC6A2, ICAM1, MMP1, MMP2, MMP3, MMP7, MMP8, MMP9, MMP10, MMP11, MMP12, MMP13, MMP14, MMP15, MMP16, MMP17, MMP19, MMP20, MMP21, MMP23B, MMP24, MMP25, MMP26, MMP27, MMP28, CXCL8, IL6, CASP1, CASP2, CASP4, CASP5, CASP6, CASP8, CASP9, CASP10, CASP12, CASP14, CASP3, CASP7, TNF

Caption: This figure shows the mechanistic interplay between NETosis and atherosclerosis development in the pre-NET stage. Black upward arrow indicates the expression of this substance is upregulated; indigo arrow indicates the substance binds to the corresponding receptor or reaches the corresponding location through inteacellular/extracellular movement; purple arrow indicates that up-regulation of gene expression leads to up-regulation of expression of specific substances; indigo wavy arrow indicates the former leads to the production of cellular biological activities in the latter through some cellular pathways. (A). The central part shows a cross-section of an artery and describes the situation inside the blood vessel during the development of atherosclerosis. Damaged endothelial cells upregulate the expression of chemokines such as VCAM-1/ICAM-1, which can promote neutrophil infiltration. Foam cells and oxLDL gradually accumulate in the intima, and smooth-muscle cells migrate like an intermediate layer. NETs and oxLDL adhere to the intimal surface to form the basic structure of plaque attachment. (B). The upper left part shows the stimuli involved in NETosis activation in the pre-NET stage. These include bacteria, viruses, some pro-inflammatory cytokines (such as IL-6, IL-8, and TNF-α), oxLDL, and ROS. There are also signalling pathways involved in this process, such as the NADPH oxidase pathway, which produces a large amount of ROS; the NF-κB signalling pathway, which upregulates the expression of IL-6/IL-8; and the cGAS-STING signalling pathway, which is the key mechanism of mtDNA leakage and NETosis. (C). The upper right panel shows the effect of factors that promote NETosis in the pre-NET stage on the development of atherosclerosis. For example, pro-inflammatory factors such as IL-6/IL-8 upregulate the expression of TNF-α in macrophages, amplifying the inflammatory response; IFN-γ induces apoptosis, leading to endothelial damage; and IL-36 activates inflammasomes. (D). The lower part shows the interaction between the signalling pathways, i.e., the common stimuli for NF-κB and cGAS-STING (e.g., IL-8/IL-6, VCAM-1), and the positive feedback between the two, leading to a massive production of ROS. Abbreviations: oxLDL (oxidised low-density lipoprotein)
